# FZD4
Type: protein
Organism: Homo sapiens
Identifier: Q9ULV1
Protein name: Frizzled-4

Curated causal relations that act on it:
- WNT5A (Protein Wnt-5a) up-regulates the activity of FZD4 by binding.
  Evidence (PMID 16602827; Homo sapiens): We show that in addition to its inhibitory function, Wnt5a can also activate beta-catenin signaling in the presence of the appropriate Frizzled receptor, Frizzled 4.
- FLT3 (Receptor-type tyrosine-protein kinase FLT3) increases the expression of FZD4 by transcriptional regulation (indirect).
  Evidence (PMID 15650056; Mus musculus, 32D cell): AML-typical Flt3 mutations induce the expression of Frizzled-4 on the mRNA and protein level, mimicking the effects of IL-3.
  Evidence (PMID 15650056; Mus musculus): Microarray analyses revealed higher mRNA expression of Frizzled-4, a receptor for Wnt ligands in 32D/Flt3-ITD cells. Findings were verified by quantitative realtime reverse transcription–polymerase chain reaction (RT-PCR) and on the protein level.
- hsa-miR-493-5p (microRNA) represses the expression of FZD4 by post transcriptional regulation.
  Evidence (PMID 22057916; Homo sapiens, T-24 cell): MiR-493 is a new tumor suppressor microRNA in bladder cancer and inhibits cell motility through down-regulation of RhoC and FZD4.
- RSPO2 (R-spondin-2) down-regulates the quantity of FZD4 by ubiquitination.
  Evidence (PMID 22575959; Homo sapiens): Here we show that the cell-surface transmembrane E3 ubiquitin ligase zinc and ring finger 3 (ZNRF3) and its homologue ring finger 43 (RNF43) are negative feedback regulators of Wnt signalling. ZNRF3 is associated with the Wnt receptor complex, and inhibits Wnt signalling by promoting the turnover of frizzled and LRP6.
- ZNRF3 (E3 ubiquitin-protein ligase ZNRF3) down-regulates the quantity of FZD4 by ubiquitination.
  Evidence (PMID 22575959; Homo sapiens, HEK-293 cell): Here we show that the cell-surface transmembrane E3 ubiquitin ligase zinc and ring finger 3 (ZNRF3) and its homologue ring finger 43 (RNF43) are negative feedback regulators of Wnt signalling. ZNRF3 is associated with the Wnt receptor complex, and inhibits Wnt signalling by promoting the turnover of frizzled and LRP6.